Pathway: protoheme biosynthesis
Organism: Burkholderia pseudomallei (strain 1106a)

Class: Porphyrin-containing compound metabolism

Sub-pathway: protoheme from protoporphyrin-IX
Step 1 of 1: Ferrochelatase, gene hemH (BURPS1106A_3316), UniProt A3NYY2, EC 4.98.1.1
  heme b + 2 H(+) = protoporphyrin IX + Fe(2+) [RHEA:22584]
  Location: Cytoplasm
  Function: Catalyzes the ferrous insertion into protoporphyrin IX.
  Evidence for the pathway: by sequence model
